Kinetic measurements of one enzymatic reaction
Aspergillus niger: alpha-galactosidase (EC 3.2.1.22). Source: Glycoprotein enzymes secreted by Aspergillus niger: purification and properties of alpha-glaactosidase (PMID 14112).
  forward direction; rate law Michaelis-Menten; pH 5, 37 °C; concentration(unknown compound) 0.0267 mg/ml, Vmax 5e-05 mol s^-1 g^-1, Km(Raffinose) 0.0005 M, concentration(Raffinose) 0 to 0.0025 M
Aspergillus tamarii: alpha-galactosidase (EC 3.2.1.22). Source: Glycosidases induced in Aspergillus tamarii. Mycelial alpha-D-galactosidases (PMID 6331398).
  forward direction; tissue mycelium; rate law Michaelis-Menten; pH 4.2, 37 °C; Km(Raffinose) 0.0277 M, Vmax 0.01112 mol s^-1 g^-1
  forward direction; tissue mycelium; rate law Michaelis-Menten; pH 4.2, 37 °C; Km(Raffinose) 0.0714 M, Vmax 0.009258 mol s^-1 g^-1
Bacteroides ovatus: alpha-galactosidase (EC 3.2.1.22).
  forward direction; rate law Michaelis-Menten; pH 6.3, 37 °C; Km(Raffinose) 0.0981 M, concentration(Raffinose) 0.1 to 40 mg/ml
  forward direction; rate law Michaelis-Menten; pH 6.3, 37 °C; concentration(Raffinose) 0.1 to 40 mg/ml, Km(Raffinose) 0.0059 M
Cucumis sativus: alpha-galactosidase (EC 3.2.1.22).
  forward direction; pH 5, 30 °C; concentration(Raffinose) 0 to 0.016 M, Km(Raffinose) 0.005 M, Vmax 3.467e-08 M s^-1
Cucumis sativus: alpha-galactosidase (EC 3.2.1.22). Source: Characterization of alpha-Galactosidase from Cucumber Leaves (PMID 16661511).
  forward direction; tissue leaf; pH 5, 30 °C; Vmax 1.095e-07 M s^-1, Km(Raffinose) 0.0065 M, concentration(Raffinose) 0 to 0.016 M
Cucurbita pepo: alpha-galactosidase (EC 3.2.1.22). Source: Partial Purification and Properties of an Alkaline alpha-Galactosidase from Mature Leaves of Cucurbita pepo (PMID 16662884).
  forward direction; tissue leaf; rate law Michaelis-Menten; pH 7.5, 30 °C; Km(Raffinose) 0.0364 M, Vmax 2.333e-06 mol s^-1 g^-1
Spodoptera frugiperda: alpha-galactosidase (EC 3.2.1.22). Source: Alpha-galactosidases from the larval midgut of Tenebrio molitor (Coleoptera) and Spodoptera frugiperda (Lepidoptera) (PMID 11163310).
  forward direction; tissue midgut; rate law Michaelis-Menten; pH 5.8, 30 °C; Vmax 2.667e-06 ± 1e-06 katal g^-1, Vmax/Km(Raffinose) 0.00055 katal M^-1 g^-1, concentration(Raffinose) 0 to 0.0025 M, Km(Raffinose) 0.0048 ± 0.0003 M
Tenebrio molitor: alpha-galactosidase (EC 3.2.1.22). Source: Alpha-galactosidases from the larval midgut of Tenebrio molitor (Coleoptera) and Spodoptera frugiperda (Lepidoptera) (PMID 11163310).
  forward direction; tissue midgut; rate law Michaelis-Menten; pH 5, 30 °C; Km(Raffinose) 0.0044 ± 0.0004 M, Vmax 5e-07 ± 1.667e-07 katal g^-1, concentration(Raffinose) 0 to 0.0025 M, Vmax/Km(Raffinose) 0.0001133 katal M^-1 g^-1

Reaction: H2O + Raffinose <-> Sucrose + D-Galactose (SABIO-RK)